Pathway figure: Targeting the VEGF-C/VEGFR3 axis suppresses Slug-mediated cancer metastasis and stemness via inhibition of KRAS/YAP1 signaling
Paper: Targeting the VEGF-C/VEGFR3 axis suppresses Slug-mediated cancer metastasis and stemness via inhibition of KRAS/YAP1 signaling. Yu-Wen Yeh, et al. Oncotarget. 2017 Jan 17;8(3):5603-5618. PMC5354933, Figure 6
Automatic matches of the figure's words to Homo sapiens gene names (unchecked): HRAS, NRAS, YAP1, VEGFC, KRAS, MAPK1, SNAI2, MAPK3, FLT4

Caption: In skin cancer cells, VEGF-C/VEGFR3 signaling activates the KRAS/MAPK axis to up-regulate YAP1 and Slug expression, further enhancing cell mobility and cancer stemness. Anti-VEGFR3 peptide functions as a repressor and could be a therapeutic strategy.
